A biochemical reaction

Equation:
n ATP <=> 2-5A + (n-1) Diphosphate

Compounds:
* ATP (C00002, C10H16N5O13P3)
* Diphosphate (C00013, H4P2O7)
* 2-5A (C20935, H4O7P2(C10H12N5O6P)n)

Substrate-product pairs:
* ATP / 2-5A (RC00078)

This reaction is ATP:ATP adenylyltransferase (2'-5' linkages-forming).
KEGG reaction R10910

Enzymes:
* 2'-5' oligoadenylate synthase (EC 2.7.7.84)

Orthologs:
* 2'-5'-oligoadenylate synthetase (OAS, K14216): human OAS1, OAS2, OAS3
